MNXR171163: reaction in the MetaNetX namespace

Reaction: a 5'-end 5'-phospho-ribonucleoside-RNA (MNXM1091045) + S-adenosyl-L-methionine (MNXM1363767) = a 5'-end (5'-methylphospho)-ribonucleoside-RNA (MNXM1091046) + S-adenosyl-L-homocysteine (MNXM1102167)
Not balanced or not checked.
Compounds:
- a 5'-end 5'-phospho-ribonucleoside-RNA (MNXM1091045; rheaG:15179)
- S-adenosyl-L-methionine (MNXM1363767; chebi:59789), C15H23N6O5S, charge 1, SMILES C[S+](CC[C@H]([NH3+])C(=O)[O-])C[C@H]1O[C@@H](N2C=NC3=C2N=CN=C3N)[C@H](O)[C@@H]1O
- a 5'-end (5'-methylphospho)-ribonucleoside-RNA (MNXM1091046; rheaG:15181)
- S-adenosyl-L-homocysteine (MNXM1102167; chebi:57856), C14H20N6O5S, charge 0, SMILES NC1=NC=NC2=C1N=CN2[C@@H]1O[C@H](CSCC[C@H]([NH3+])C(=O)[O-])[C@@H](O)[C@H]1O

The same reaction in each source database:
- Rhea 58656: a 5'-end 5'-phospho-ribonucleoside-RNA + S-adenosyl-L-methionine = a 5'-end (5'-methylphospho)-ribonucleoside-RNA + S-adenosyl-L-homocysteine
